Enzyme: glycosylceramidase
EC 3.2.1.62
Class: Hydrolases > Glycosylases > Glycosidases, i.e. enzymes that hydrolyse O- and S-glycosyl compounds
Systematic name: beta-D-glucosyl-N-acylsphingosine glycohydrolase (configuration-retaining)
Also called: phlorizin hydrolase; phloretin-glucosidase; glycosyl ceramide glycosylhydrolase; cerebrosidase; phloridzin beta-glucosidase; lactase-phlorizin hydrolase; phloridzin glucosidase; LPH (gene name); LCT (gene name); glycosyl-N-acylsphingosine glycohydrolase

Reaction
  (1) a beta-D-glucosyl-N-acylsphingosine + H2O = a ceramide + beta-D-glucose
  (2) a beta-D-galactosyl-N-acylsphingosine + H2O = a ceramide + beta-D-galactose
  (3) a flavonoid-O-beta-D-glucoside + H2O = a flavonoid + beta-D-glucose

Reactions in KEGG
  Glucosylceramide + H2O <=> D-Glucose + N-Acylsphingosine (R01498)
  Galactosylceramide + H2O <=> D-Galactose + N-Acylsphingosine (R03617)
  Glucosylceramide + H2O <=> N-Acylsphingosine + beta-D-Glucose (R12969)
  Galactosylceramide + H2O <=> N-Acylsphingosine + beta-D-Galactose (R12970)

Substrates
  beta-D-glucosyl-N-acylsphingosine; H2O; beta-D-galactosyl-N-acylsphingosine; flavonoid-O-beta-D-glucoside

Products
  ceramide; beta-D-glucose; beta-D-galactose; flavonoid

Comment
  The enzyme, found in the intestinal mucosa, hydrolyses beta-D-glucosyl and beta-D-galactosyl residues from a very broad range of substrates using a retaining mechanism. Characterized substrates include glucosyl- and galactosyl-ceramides [3], O3-, O4'- and O7-glucosylated flavonoids [6], and the 2'-O-glucosylated dihydrochalcone phlorizin [1]. The enzyme includes two glycosyl hydrolase domains, both belonging to the GH1 family. While one domain is responsible for the activity described here, the other catalyses the reaction of EC 3.2.1.108, lactase [4,5]. cf. EC 3.2.1.45, glucosylceramidase and EC 3.2.1.46, galactosylceramidase.

Orthologs
  lactase-phlorizin hydrolase (LCT, K01229): human LCT

History
  EC 3.2.1.62 created 1972, modified 1976, modified 2022

References
  Malathi P and Crane RK. Phlorizin hydrolase: a beta-glucosidase of hamster intestinal brush border membrane. Biochim Biophys Acta 173:245-56 (1969) PMID:5774775
  Lorenz-Meyer H et al. A second enzyme defect in acquired lactase deficiency: lack of small-intestinal phlorizin-hydrolase. Eur J Clin Invest 2:326-31 (1972) PMID:5082068
  Leese HJ and Semenza G. On the identity between the small intestinal enzymes phlorizin hydrolase and glycosylceramidase. J Biol Chem 248:8170-3 (1973) PMID:4752949
  Zecca L et al. Intestinal lactase-phlorizin hydrolase (LPH): the two catalytic sites; the role of the pancreas in pro-LPH maturation. FEBS Lett 435:225-8 (1998) PMID:9762914
  Arribas JC et al. Differential mechanism-based labeling and unequivocal activity assignment of the two active sites of intestinal lactase/phlorizin hydrolase. Eur J Biochem 267:6996-7005 (2000) PMID:11106409
  Nemeth K et al. Deglycosylation by small intestinal epithelial cell beta-glucosidases is a critical step in the absorption and metabolism of dietary flavonoid glycosides in humans. Eur J Nutr 42:29-42 (2003) PMID:12594539
